Pathway figure: Preventive effect of rapamycin on hsBAFF-evoked B-cell proliferation and survival
Paper: Rapamycin attenuates BAFF-extended proliferation and survival via disruption of mTORC1/2 signaling in normal and neoplastic B-lymphoid cells. Qingyu Zeng, et al. J Cell Physiol. ;233(1):516-529. PMC5600640, F8

Caption: Schematic model of the preventive effect of rapamycin on hsBAFF-evoked B-cell proliferation and survival. Rapamycin prevents B cells from hsBAFF-promoted proliferation/survival, not only by targeting mTORC1-mediated S6K1/4E-BP1 pathways, but also via targeting mTORC2-mediated Akt pathway.
